pyrimidine deoxyribonucleosides degradation

Source: MetaCyc pathway diagram

Identifier: PWY-7181

Processes:
1. H+ + H2O + 2'-deoxycytidine => 2'-deoxyuridine + ammonium
   catalysed by: AT2G19570 (needs or is activated by Zn2+) (inhibited by ammonium, uridine, o-phenanthroline); Cdd; Cdd (needs or is activated by Zn2+) (inhibited by 5-(chloromercuri)cytidine); YLR245C; cytidine deaminase
2. 2'-deoxyuridine + phosphate <=> uracil + 2-deoxy-α-D-ribose 1-phosphate
   catalysed by: Pdp; TP; uridine phosphorylase 1; DeoA
3. thymidine + phosphate <=> thymine + 2-deoxy-α-D-ribose 1-phosphate
   catalysed by: PpnP; DeoA (inhibited by deoxyribose 1-phosphate, α-D-ribose-1-phosphate, thymine); TP; Pdp
